ITGA2B
Organism: Homo sapiens
Protein name: Integrin alpha-IIb

Receptors in cell-cell communication lists:
1. ENG (Endoglin): listed by Cellinker (via LIANA)
2. F2R (Proteinase-activated receptor 1): listed by Cellinker (via LIANA)